Curated chemical-gene interactions, Comparative Toxicogenomics Database
Organism: Danio rerio

The compound results in increased expression of mRNA:
- mt, mt2, mtf1, slc11a2, slc30a1a, slc39a1 (PMID 23912858)
- sod1, xpa, xpc (PMID 23770381)
- abcc1 (PMID 25183031)

The compound results in decreased expression of mRNA:
- cyp1a (PMID 25183031)
- tp53 (PMID 23770381)

The compound affects the expression of mRNA:
- ogg1, xrcc5 (PMID 23770381)

Interactions in context:
- [alpha-naphthoflavone co-treated with the compound] results in decreased expression of ABCC1 mRNA (PMID 25183031)
- alpha-naphthoflavone inhibits the reaction [the compound results in decreased expression of CYP1A mRNA] (PMID 25183031)
- the compound inhibits the reaction [alpha-naphthoflavone results in increased expression of CYP1A mRNA] (PMID 25183031)

Effects on cell and tissue processes:
- the compound results in decreased cell population proliferation, in Liver, Cell Line (PMID 23912858)
- the compound results in increased detection of oxidative stress, in Embryonic Structures (PMID 25183031)
- the compound results in decreased glutathione biosynthetic process, in Embryonic Structures (PMID 25183031)
- the compound affects hatching, in Ovum (PMID 25183031)
- alpha-naphthoflavone promotes the reaction [the compound results in decreased superoxide dismutase activity], in Embryonic Structures (PMID 25183031)
- the compound promotes the reaction [alpha-naphthoflavone results in decreased superoxide dismutase activity], in Embryonic Structures (PMID 25183031)
- the compound results in decreased superoxide dismutase activity, in Embryonic Structures (PMID 25183031)

Compound: cadmium sulfate (MeSH C037123)
